Tre-EIIBC-phosphate (cpd16161) in ModelSEED biochemistry

Formed in:
- BglP-EIIA-phosphate + Tre-EIIBC <=> BglP-EIIA + Tre-EIIBC-phosphate (rxn11076)
- Tre-EIIBC + PtsG-EIIA-phosphate <=> Tre-EIIBC-phosphate + PtsG-EIIA (rxn11172)
- Tre-EIIBC + YpqE-EIIA-phosphate <=> Tre-EIIBC-phosphate + YpqE-EIIA (rxn11195)
Consumed in:
- TRHL [outside] + Tre-EIIBC-phosphate [inside] <=> Trehalose 6-phosphate [inside] + Tre-EIIBC [inside] (rxn11188)